MNXR180710: acyl-CoA: diacylglycerol acyltransferase (18:1(9Z))

Reaction: (9Z)-octadecenoyl-CoA (MNXM1364155) + 1,2-Diacyl-sn-glycerol (1-hexadecanoyl,2-(11Z)-octadecenoyl, 16:0/18:1(11Z)) (MNXM145578) = CoA (MNXM727276) + Triacylglycerol (16:0/18:1(11Z)/18:1(9Z)) (MNXM728648)
Not balanced or not checked.
Compounds:
- (9Z)-octadecenoyl-CoA (MNXM1364155; chebi:57387), C39H64N7O17P3S, charge -4, SMILES CCCCCCCC/C=C\CCCCCCCC(=O)SCCNC(=O)CCNC(=O)[C@H](O)C(C)(C)COP(=O)([O-])OP(=O)([O-])OC[C@H]1O[C@@H](N2C=NC3=C2N=CN=C3N)[C@H](O)[C@@H]1OP(=O)([O-])[O-]
- 1,2-Diacyl-sn-glycerol (1-hexadecanoyl,2-(11Z)-octadecenoyl, 16:0/18:1(11Z)) (MNXM145578; biggM:12dgr16018111Z)
- CoA (MNXM727276; chebi:57287), C21H32N7O16P3S, charge -4, SMILES CC(C)(COP(=O)([O-])OP(=O)([O-])OC[C@H]1O[C@@H](N2C=NC3=C2N=CN=C3N)[C@H](O)[C@@H]1OP(=O)([O-])[O-])[C@@H](O)C(=O)NCCC(=O)NCCS
- Triacylglycerol (16:0/18:1(11Z)/18:1(9Z)) (MNXM728648; seedM:cpd30566)

The same reaction in each source database:
- ModelSEED rxn34802 (acyl-CoA: diacylglycerol acyltransferase (18:1(9Z)); R_ACOADAGAT16018111Z1819Z): Oleoyl-CoA + 1,2-Diacyl-sn-glycerol (1-hexadecanoyl,2-(11Z)-octadecenoyl, 16:0/18:1(11Z)) = CoA + Triacylglycerol (16:0/18:1(11Z)/18:1(9Z))
